AP1S3: pathway-derived functional interactions
Reactome functional interaction network. Organism: Homo sapiens.

AP1S3 is acted on by [catalysis, same complex, shared input] DNM2.
AP1S3 is functionally linked, without direction, to [same complex, shared input] ARF1, ARRB1, B2M, CD74, CLTA, CLTC, HLA-A, HLA-DPA1, HLA-DPB1, HLA-DQA1, HLA-DQA2, HLA-DQB1, HLA-DQB2, HLA-DRA, HLA-DRB1, HLA-DRB3, HLA-DRB4, HLA-DRB5, PACS1, SH3GL2.
AP1S3 is functionally linked, without direction, to [same complex] AP1B1, AP1G1, AP1M1, AP1M2, CLVS1, CLVS2.
AP1S3 is functionally linked, without direction, to [shared input] DNAJC6, HSPA8.